Reactions with no subsystem in Phaeodactylum tricornutum CCAP 1055/1
Subsystem of iLB1027_lipid, a genome-scale metabolic model of Phaeodactylum tricornutum CCAP 1055/1. It holds 10 reactions and 60 genes.

- ADP [chloroplast] + 4.67 H+ [thylakoid] + Phosphate [chloroplast] <=> ATP [chloroplast] + H2O [chloroplast] + 3.67 H+ [chloroplast]. ATP synthase (EC 3.6.1.15, 3.6.1.3, 3.6.1.5), encoded by YP_874426_AT1 and YP_874407_AT1 and YP_874425_AT1 and YP_874406_AT1 and YP_874421_AT1 and YP_874423_AT1 and YP_874424_AT1 and YP_874422_AT1.
- 2 H2O [thylakoid] + 4 H+ [chloroplast] + 4 Light [chloroplast] + 2 Plastoquinone [thylakoid] => 4 H+ [thylakoid] + O2 [thylakoid] + 2 Plastoquinol [thylakoid]. Photosystem II, encoded by YP_874444_AT1 and YP_874387_AT1 and YP_874376_AT2 and YP_874377_AT1 and YP_874369_AT1 and YP_874370_AT1 and YP_874384_AT1 and YP_874362_AT1 and YP_874379_AT1 and YP_874371_AT1 and PsbM [PHATRDRAFT_55057] and PsbO [PHATRDRAFT_20331] and OEE3 [PHATRDRAFT_54499] and YP_874386_AT1 and YP_874450_AT1 and PHATRDRAFT_42940 and YP_874435_AT1 and YP_874374_AT1 and PHATRDRAFT_26293 and PHATRDRAFT_9078 and YP_874385_AT1.
- 1.95 H+ [chloroplast] + 0.0125 O2 [chloroplast] + 1.95 Plastocyanin(Cu2+) [thylakoid] + Plastoquinol [thylakoid] => 0.025 H2O [chloroplast] + 3.9 H+ [thylakoid] + 1.95 Plastocyanin(Cu+) [thylakoid] + Plastoquinone [thylakoid]. Cytochrome b6/f complex, encoded by (YP_874404_AT1 and YP_874393_AT1 and PHATRDRAFT_13358 and YP_874392_AT1 and YP_874380_AT1 and YP_874367_AT1 and YP_874382_AT1 and YP_874383_AT1) or (YP_874404_AT1 and YP_874393_AT1 and PHATRDRAFT_46657 and YP_874392_AT1 and YP_874380_AT1 and YP_874367_AT1 and YP_874382_AT1 and YP_874383_AT1).
- 2 Oxidized ferredoxin [chloroplast] + 2 Plastocyanin(Cu+) [thylakoid] + 2 Light [chloroplast] => 2 Reduced ferredoxin [chloroplast] + 2 Plastocyanin(Cu2+) [thylakoid]. Photosystem I, encoded by YP_874359_AT1 and YP_874358_AT1 and YP_874487_AT1 and YP_874394_AT1 and YP_874428_AT1 and YP_874361_AT1 and YP_874378_AT1 and YP_874360_AT1 and YP_874366_AT1.
- 2 Reduced ferredoxin + 1.025 H+ + 0.975 Nicotinamide adenine dinucleotide phosphate + 0.025 O2 => 2 Oxidized ferredoxin + 0.025 Hydrogen peroxide + 0.975 Nicotinamide adenine dinucleotide phosphate - reduced in the chloroplast. Ferredoxin/NADP+ reductase (EC 1.18.1.2), encoded by (YP_874403_AT1 and PHATRDRAFT_23717 and PHATRDRAFT_44056) or (YP_874403_AT1 and Phatr3_EG02321 and PHATRDRAFT_44056) or (YP_874403_AT1 and PHATRDRAFT_42018 and PHATRDRAFT_44056) or (YP_874403_AT1 and PHATRDRAFT_49162 and PHATRDRAFT_44056) or (YP_874403_AT1 and PHATRDRAFT_48164 and PHATRDRAFT_44056) or (YP_874403_AT1 and PHATRDRAFT_48162 and PHATRDRAFT_44056).
- 2 Oxidized ferredoxin + Nicotinamide adenine dinucleotide phosphate - reduced => 2 Reduced ferredoxin + H+ + Nicotinamide adenine dinucleotide phosphate in the chloroplast. Ferredoxin/NADPH oxidase, encoded by (YP_874403_AT1 and PHATRDRAFT_23717 and PHATRDRAFT_44056) or (YP_874403_AT1 and Phatr3_EG02321 and PHATRDRAFT_44056) or (YP_874403_AT1 and PHATRDRAFT_42018 and PHATRDRAFT_44056) or (YP_874403_AT1 and PHATRDRAFT_49162 and PHATRDRAFT_44056) or (YP_874403_AT1 and PHATRDRAFT_48164 and PHATRDRAFT_44056) or (YP_874403_AT1 and PHATRDRAFT_48162 and PHATRDRAFT_44056).
- 2 Reduced ferredoxin [chloroplast] + 2 H+ [chloroplast] + Plastoquinone [thylakoid] => 2 Oxidized ferredoxin [chloroplast] + Plastoquinol [thylakoid]. Cyclic electron flow, encoded by PHATRDRAFT_44748 and PHATRDRAFT_42543 and YP_874403_AT1.
- O2 [chloroplast] + 2 Plastoquinol [thylakoid] => 2 H2O [chloroplast] + 2 Plastoquinone [thylakoid]. Plastid terminal oxidase, encoded by PHATRDRAFT_41170 or PHATRDRAFT_4283. Closed in the default model.
- H+ [chloroplast] + Nicotinamide adenine dinucleotide - reduced [chloroplast] + Plastoquinone [thylakoid] => Nicotinamide adenine dinucleotide [chloroplast] + Plastoquinol [thylakoid]. NADH:plastoquinone reductase (non-electrogenic), encoded by PHATRDRAFT_16430. Closed in the default model.
- 2 Reduced ferredoxin + 2 H+ + O2 => 2 Oxidized ferredoxin + Hydrogen peroxide in the chloroplast. Mehler reaction (EC 1.6.3.2), no gene assigned. Closed in the default model.